Enkephalin, Leucine-2-Alanine
Rattus norvegicus, Comparative Toxicogenomics Database, MeSH D016308

Effects on cell and tissue processes:
- Enkephalin, Leucine-2-Alanine results in decreased regulation of blood pressure, in Medulla Oblongata, Arteries (PMID 8981066)
- Enkephalin, Leucine-2-Alanine results in decreased regulation of blood pressure, in Paraventricular Hypothalamic Nucleus, Arteries (PMID 8981066)
- Enkephalin, Leucine-2-Alanine results in decreased regulation of blood pressure, in Hippocampus, Arteries (PMID 8981066)
- Enkephalin, Leucine-2-Alanine results in increased regulation of blood pressure, in Preoptic Area (PMID 6131355)
- Naloxone inhibits the reaction [Enkephalin, Leucine-2-Alanine results in decreased regulation of blood pressure], in Medulla Oblongata, Arteries (PMID 8981066)
- Naloxone inhibits the reaction [Enkephalin, Leucine-2-Alanine results in decreased regulation of blood pressure], in Paraventricular Hypothalamic Nucleus, Arteries (PMID 8981066)
- Naloxone inhibits the reaction [Enkephalin, Leucine-2-Alanine results in decreased regulation of blood pressure], in Hippocampus, Arteries (PMID 8981066)
- Enkephalin, Leucine-2-Alanine results in decreased regulation of heart rate, in Heart (PMID 8981066)
- Enkephalin, Leucine-2-Alanine results in increased regulation of heart rate, in Preoptic Area (PMID 6131355)
- Naloxone inhibits the reaction [Enkephalin, Leucine-2-Alanine results in decreased regulation of heart rate], in Heart (PMID 8981066)
